Organism: Homo sapiens
Modification: phosphorylation

Substrates and sites (the sources may list a subunit or partner of the modifying enzyme):
- H2AC17: Thr121 [PhosphoSite]

Enzyme: DCAF1
Protein name: DDB1- and CUL4-associated factor 1